Curated chemical-gene interactions, Comparative Toxicogenomics Database
Organism: Mus musculus

The compound results in increased expression of mRNA:
- Fbxo32 (PMID 19406843)

The compound results in increased expression of protein:
- Fbxo32 (PMID 19406843)

Compound: N-acetyl-S-geranylgeranyl-cysteine (MeSH C095716)
